Protein: LASP1 (LIM and SH3 protein 1)
Species: Oryctolagus cuniculus
Database: PhosphoSitePlus regulatory sites
Protein type: Actin-binding; Motility/polarity/chemotaxis
UniProt: O77506

Modified sites with a known effect (2):
- S99 phosphorylation: KNKGRGFsVVADTPE | function: intracellular localization | process: cytoskeletal reorganization | PMID 12432067
- S146 phosphorylation: AEPERRDsQDSSNYR | function: intracellular localization | process: cytoskeletal reorganization | PMID 12432067
